Periplasmic nitrate reductase (napA, b2206, UniProt P33937)

Organism: Escherichia coli K-12 MG1655
EC: 1.9.6.1
Location: Periplasm
General function: Involved in oxidoreductase activity
Specific function: Catalytic subunit of the periplasmic nitrate reductase (NAP). Only expressed at high levels during aerobic growth. NapAB complex receives electrons from the membrane-anchored tetraheme protein napC, thus allowing electron flow between membrane and periplasm. Essential function for nitrate assimilation and may have a role in anaerobic metabolism

Pathways
Microbial metabolism in diverse environments (ec01120); Nitrogen metabolism (ec00910)

Reactions
Nitrite + Acceptor + Water <=> Nitrate + Reduced acceptor
2 Ferricytochrome c + Nitrite + Water <=> Nitrate + 2 Ferrocytochrome c + 2 Hydrogen ion
Nitrate + cytochrome c nitrite reductase <=> Nitrite + cytochrome c nitrite reductase + Water
Selenate + 2 Hydrogen ion + 2 Electron => Selenite + Water
Nitrate + 2 Hydrogen ion + a menaquinol => Nitrite + Water + a menaquinone
2 Hydrogen ion + Menaquinol 8 + Nitrate => Water + Menaquinone 8 + Nitrite + 2 Hydrogen ion
Menaquinol 8 + Nitrate => Menaquinone 8 + Water + Nitrite
Nitrite + acceptor => Nitrate + reduced acceptor

Metabolites
Ferricytochrome c; Ferrocytochrome c; Hydrogen ion; Menaquinol 8; Nitrate; Nitrite; Selenate; Selenite; Ubiquinol-8; Ubiquinone-8; Water

Gene Ontology
Component: cell part; periplasmic space
Function: 4 iron, 4 sulfur cluster binding; binding; catalytic activity; cation binding; electron carrier activity; ion binding; iron-sulfur cluster binding; metal cluster binding; metal ion binding; molybdenum ion binding; nitrate reductase activity; oxidoreductase activity; oxidoreductase activity, acting on other nitrogenous compounds as donors; transition metal ion binding
Process: metabolic process; nitrate assimilation; nitrate metabolic process; nitrogen compound metabolic process; oxidation reduction

References
PMID 9278503, PMID 16738553, PMID 9097040, PMID 10234835, PMID 17218314